Organism: Homo sapiens

Regulation collected from pathway and interaction resources:
1. [this gene product] ([this gene product]) acts on [this gene product] [CellChatDB, CellPhoneDB; PMID 15094344, 32532966]
2. PRKCG (Protein kinase C gamma type) acts on [this gene product] [HPRD, PhosphoPoint; PMID 15467523]
3. FOXP3 (Forkhead box protein P3) regulates transcription of [this gene product] [HTRIdb; PMID 20554955]

Intercellular roles and location: cell surface, cell surface ligand, gap junction, peripheral, plasma membrane, receptor, transmembrane

Target: GJA3
Identifier: Q9Y6H8
Protein name: Gap junction alpha-3 protein